The MCTS1 and DENR Proteins in Regulating the Mechanisms Associated with Malignant Cell Transformation
The Role of the MCTS1 and DENR Proteins in Regulating the Mechanisms Associated with Malignant Cell Transformation. E. Y. Shyrokova, et al. Acta Naturae. 2021 Apr-Jun;13(2):98-105. PMC8327141, F4

Effect of MCTS1 on the PTEN/Src signaling. PTEN – an inhibitor of the PI3K/AKT/mTOR signaling pathway; Src – a protein kinase of the Src kinase family; RhoA – a transforming protein of the Ras family of GTPases

Text mining of the figure suggests these Homo sapiens genes: PTEN, MCTS1, SRC, RHOA
